Type: protein
Organism: Homo sapiens

Curated causal relations that act on it:
Ub:E2 (complex: E2 conjugating enzyme, Ubiquitin) up-regulates the activity of [this protein] by ubiquitination.
  Evidence (PMID 34199813; Homo sapiens): The ubiquitination process is mediated sequentially by three classes of enzymes consisting of a Ub-activating enzyme E1, a Ub-conjugating enzyme E2, and a Ub ligase E3. Ub is first activated by E1 in an adenosine 5′-triphosphate (ATP)-dependent manner t

Regulated entity: RNF148
Identifier: Q8N7C7
Protein name: RING finger protein 148